Caption: Proposed model for therapeutic potential of TET1 in TNBC. (A) TNBC tumors can be subdivided into TET1-low and TET1-high (full length and/or alternate isoform) groups. Patients with high TET1 tumors have worse overall survival compared to patients with low TET1 tumors as indicated in the Kaplan–Meier curves. (B) Tumors with high TET1 are characterized by low immune response genes and are immune-cold. The model suggests that inhibition of TET1 will result in activation of immune pathway genes that could potentially respond to immune checkpoint inhibitors and improve overall survival.
Paper: The Roles of DNA Demethylases in Triple-Negative Breast Cancer. Shoghag Panjarian, et al. Pharmaceuticals (Basel). 2021 Jul;14(7):628. PMC8308559, F2
Pathway figure: Roles of DNA Demethylases in Triple-Negative Breast Cancer
